Nicotine effect on chromaffin cells
Homo sapiens pathway, WikiPathways WP1603
Classified as: nicotine drug pathway; chromaffin cell

Nicotine is an alkaloid found in tobacco plants. It is a substance that acts as a stimulant in humans and is one of the main factors responsible for tobacco dependence. When nicotine enters the body, it is distributed quickly through the bloodstream, and it can cross the blood-brain barrier to enter the central nervous system (CNS). It binds to two main types of nicotinic acetylcholine receptors: the ganglion type and the CNS type.

In chromaffin cells in the adrenal medulla, nicotine binds to the ganglion-type nicotinic acetylcholine receptor, which is composed of alpha 3 (CHRNA3) and beta 4 (CHRNB4) subunits. By binding to the receptors, nicotine causes cell depolarization and an influx of calcium through voltage dependent calcium channels. Calcium triggers the release of epinephrine from the chromaffin vesicles into the bloodstream, which leads to increased heart rate and blood pressure and elevation of blood glucose level.

Sources: PharmGKB Nicotine in Chromaffin Cells, Wikipedia:Nicotine

Interactions (the order is not curated; it follows the arrows of the diagram):
1. Ca²⁺ -- Ca²⁺ (catalysed by (CACNA1G, CACNA1C))
2. Ca²⁺ leads to Epinephrine
3. Epinephrine -- Epinephrine
4. Epinephrine leads to Increased heart rate Increased blood pressure Raise glucose level (dashed line)
5. Nicotine binds (CHRNB4, CHRNA3)
6. Na⁺ -- Na⁺ (catalysed by (CHRNB4, CHRNA3))
7. Na⁺ leads to (CACNA1G, CACNA1C) (dashed line)
8. K⁺ -- K⁺ (catalysed by (CHRNB4, CHRNA3))

Genes and proteins (4): CHRNB4, CACNA1G, CACNA1C, CHRNA3

Metabolites: Na⁺ (HMDB0000588), K⁺ (HMDB0000586), Nicotine (HMDB0001934), Ca²⁺ (HMDB0000464), Epinephrine (HMDB0000068)

Diagram labels: Chromaffin cell; Bloodstream; Vesicle